Reaction: ADP (MNXM40333) [side 1] + Deoxy-TTP (MNXM507653) [side 2] = ADP (MNXM40333) [side 2] + Deoxy-TTP (MNXM507653) [side 1]
Mass and charge balanced. Transport between compartments.
Compounds:
- ADP (MNXM40333; chebi:456216), C10H12N5O10P2, charge -3, SMILES NC1=NC=NC2=C1N=CN2[C@@H]1O[C@H](COP(=O)([O-])OP(=O)([O-])[O-])[C@@H](O)[C@H]1O
- Deoxy-TTP (MNXM507653; seedM:cpd29987)

The same reaction in each source database:
- ModelSEED: ADP [inside] + Deoxy-TTP [outside] = ADP [outside] + Deoxy-TTP [inside]

Names: JM_Cre_767; JM_Cre_769

Source identifiers: ModelSEED rxn34175, ModelSEED rxn34176
MetaNetX MNXR180597
